Organism: Homo sapiens
Source: CollecTRI2 (part 7 of 7)
Regulator class: DNA-binding transcription factor
Content: signed links from curated resources and from text mining of abstracts (ExTRI2); counts in brackets are statements of an increase or a decrease

Repressed targets, continued:
- P4HB: ExTRI2; PMID 30968152
- PADI4: ExTRI2 (1 up, 3 down); PMID 24140127, 24198657
- PAGR1: ExTRI2; PMID 23297421, 9336467
- PARD3: ExTRI2; PMID 24244864
- PARP10: ExTRI2; PMID 32060423
- PAX2: ExTRI2 (1 up, 1 down); PMID 22677559, 23437124
- PCK1: ExTRI2 (0 up, 2 down); PMID 21406501
- PCK2: ExTRI2 (0 up, 5 down); PMID 10913132, 20137375, 36358633
- PCYT1A: ExTRI2 (0 up, 2 down); PMID 20661636
- PCYT2: ExTRI2 (1 up, 2 down); PMID 36379282, 18583706
- PDCD4: ExTRI2 (5 up, 6 down); PMID 24237305, 23597671, 34613548, 31974197, 31042008, 34249905, 27533779, 28736552 and 4 more
- PDE3B: ExTRI2 (0 up, 2 down); PMID 26038580
- PDK1: ExTRI2 (1 up, 1 down); PMID 31461649, 33648290, 19779850, 36963369
- PDK4 (pyruvate dehydrogenase kinase 4): ExTRI2 (0 up, 6 down); PMID 21625432, 37695914
- PDPN: ExTRI2 (1 up, 2 down); PMID 31270434, 28122639, 21939555
- PDZK1: ExTRI2; PMID 30632646
- PEBP1: ExTRI2 (2 up, 10 down); PMID 20370618, 34945007, 19633685, 19843864, 22224671, 18477483, 24655025, 20933602 and 4 more
- PGR: ExTRI2 (3 up, 2 down); PMID 16339279, 27500900, 8626413
- PHEX: ExTRI2 (0 up, 4 down); PMID 20817730, 30440055
- PHLDA1: ExTRI2 (4 up, 1 down); PMID 24954507
- PHLPP2: ExTRI2; PMID 34394827
- PIAS1: ExTRI2 (1 up, 1 down); PMID 31784083, 28276104
- PINX1: ExTRI2 (0 up, 3 down); PMID 29017500, 31027734
- PKHD1: ExTRI2; PMID 21300060
- PLAT: ExTRI2 (2 up, 4 down); PMID 16879221, 18502475, 15207722, 15254653
- PLP1: ExTRI2; PMID 23880092
- PON2: ExTRI2 (2 up, 2 down); PMID 19401157, 36249275
- PPARA: ExTRI2 (3 up, 8 down); PMID 23141142, 20054868, 11792699, 12882972, 24451878, 16778793, 23168409, 34444996 and 2 more
- PPARD (peroxisome proliferator activated receptor delta): ExTRI2 (1 up, 3 down); PMID 18037904, 21625432, 22683888, 29416623
- PPARG: ExTRI2 (8 up, 19 down); PMID 31953228, 16155293, 14646597, 38201894, 18422969, 22056382, 30530769, 23684777 and 18 more
- PPARGC1A: ExTRI2 (5 up, 19 down); PMID 23563317, 19038972, 17003343, 37237941, 27616627, 21625432, 23342071, 26535995 and 12 more
- PPIG: ExTRI2; PMID 19505191
- PPM1A: ExTRI2; PMID 19723087
- PPP2CB: ExTRI2 (0 up, 4 down); PMID 26761431
- PPP3CC: ExTRI2; PMID 37660994
- PPP6C: ExTRI2; PMID 26138368
- PRDX1: ExTRI2 (2 up, 2 down); PMID 18070609, 24904997, 19941984, 25162226
- PRDX4: ExTRI2; PMID 30968152
- PRDX6: ExTRI2 (0 up, 6 down); PMID 27554973, 17382207, 26647763, 23364261, 21472329, 19553668
- PRKCE: ExTRI2; PMID 21196337, 23457043, 24603988
- PRKN: NTNU Curated; PMID 21858193
- PROCR: ExTRI2 (1 up, 1 down); PMID 19620400, 28538400
- PRSS50: ExTRI2; PMID 25399078
- PRX: ExTRI2; PMID 21472329
- PSD4 (pleckstrin and Sec7 domain containing 4): ExTRI2 (0 up, 2 down); PMID 33932127
- PSEN1: ExTRI2 (1 up, 2 down); PMID 25667085, 29352484, 22654105
- PSEN2 (presenilin 2): ExTRI2; PMID 22654105, 27177724
- PSENEN: ExTRI2 (0 up, 3 down); PMID 29899688, 22654105
- PTEN: ExTRI2 (24 up, 32 down); PMID 31896494, 30977354, 14729949, 28823542, 19047050, 17334236, 22509484, 20060890 and 33 more
- PTGER4: ExTRI2 (1 up, 1 down); PMID 31247335, 23300802
- PTGIS: ExTRI2; PMID 36327673
- PTPN6: ExTRI2 (1 up, 2 down); PMID 32343611, 18948549, 17540846, 18292540
- PVALB: ExTRI2; PMID 21378588
- PXN: ExTRI2 (1 up, 1 down); PMID 25873394, 26940200
- QKI: ExTRI2 (0 up, 2 down); PMID 29240254
- RAF1: ExTRI2; PMID 19723087, 25607597
- RASSF1 (Ras association domain family member 1): ExTRI2 (0 up, 2 down); PMID 17099724, 25628919
- RASSF6: ExTRI2; PMID 23363221
- RBM24: ExTRI2; PMID 34558639
- RBP4: ExTRI2; PMID 23460908
- RECK: ExTRI2 (0 up, 3 down); PMID 31862399, 26026961, 37830075
- RETN: ExTRI2 (1 up, 1 down); PMID 15578112, 21979391, 19275676
- RGS10: ExTRI2 (0 up, 3 down); PMID 34339853
- RHO: ExTRI2 (1 up, 1 down); PMID 31935734, 25048039
- RND3: ExTRI2 (0 up, 3 down); PMID 30009823
- RNF11: ExTRI2; PMID 22684508
- RNF146: ExTRI2; PMID 28287403
- RNF187: ExTRI2 (1 up, 1 down); PMID 27259582
- RNGTT: ExTRI2; PMID 21237253
- RUNX2: ExTRI2 (7 up, 9 down); PMID 35795373, 25498523, 20573686, 33318875, 31487049, 29434762, 26208651, 19414075 and 11 more
- RXRA: ExTRI2 (2 up, 1 down); PMID 26898458, 18334180
- S1PR2: ExTRI2; PMID 29458005
- SATB2: ExTRI2 (0 up, 3 down); PMID 29435145
- SCN5A: ExTRI2; PMID 33911193
- SCNN1G: ExTRI2 (0 up, 2 down); PMID 27522653
- SCX: ExTRI2; PMID 30825206
- SERPINA3: ExTRI2 (1 up, 1 down); PMID 8863511, 11466367
- SERPINB5: ExTRI2 (1 up, 1 down); PMID 22780967, 19728335, 21856005, 17458898, 22042369
- SFTPD: ExTRI2; PMID 32057894, 25919455
- SH2D1A: ExTRI2 (1 up, 2 down); PMID 18832568, 17627615, 16002423
- SHBG: ExTRI2; PMID 22301786
- SIGIRR: ExTRI2 (1 up, 1 down); PMID 33945104, 31812341
- SIM2: ExTRI2 (0 up, 2 down); PMID 31783895
- SIRT1: ExTRI2 (8 up, 22 down); PMID 23870485, 25311745, 22683888, 32852406, 31023999, 33785094, 29328070, 29084443 and 20 more
- SIRT3: ExTRI2 (1 up, 1 down); PMID 37820280, 26141949
- SLC12A5 (solute carrier family 12 member 5): ExTRI2; PMID 27818163
- SLC18A3: ExTRI2; PMID 34354132
- SLC22A2: ExTRI2 (0 up, 2 down); PMID 35059420
- SLC23A1: ExTRI2 (0 up, 3 down); PMID 30285481, 29631379
- SLC25A4: ExTRI2 (0 up, 3 down); PMID 28317877, 12738797, 17761891
- SLC25A5: ExTRI2 (0 up, 3 down); PMID 35530146
- SLC26A3: ExTRI2 (0 up, 4 down); PMID 37573425, 28823863
- SLC28A1 (solute carrier family 28 member 1): ExTRI2; PMID 22580602
- SLC29A2: ExTRI2; PMID 23590299
- SLC2A4: ExTRI2 (3 up, 11 down); PMID 16024167, 23462193, 25123536, 33850540, 31618665, 25834641, 26453063, 22735681 and 2 more
- SLC6A2: ExTRI2; PMID 22407736
- SLC9A2: ExTRI2 (0 up, 3 down); PMID 20722069
- SLCO1A2: ExTRI2 (0 up, 3 down); PMID 29549185
- SLPI: ExTRI2 (0 up, 2 down); PMID 11279141, 25056659
- SMAD1: ExTRI2; PMID 20006586
- SMG1: ExTRI2; PMID 21627972
- SMN1: ExTRI2 (1 up, 1 down); PMID 28808928, 36619669
- SMOC2: ExTRI2 (1 up, 1 down); PMID 25915847, 33835671
- SMURF2: ExTRI2 (1 up, 2 down); PMID 27105133, 23690607, 22330342, 32391436
- SOCS1: ExTRI2 (7 up, 7 down); PMID 21593151, 36832783, 30075008, 34986898, 29079998, 21806946, 32614806, 31208297 and 5 more
- SOX18: ExTRI2 (0 up, 10 down); PMID 29115856, 24269235, 35991176
- SP1: NTNU Curated; PMID 18769160
- SP7: ExTRI2 (1 up, 1 down); PMID 34764323, 19414075, 30536618, 16410254
- SPIC: ExTRI2 (1 up, 1 down); PMID 32610126
- SPRY2: ExTRI2 (1 up, 1 down); PMID 26026961, 32160544
- SPTA1: ExTRI2; PMID 16732314
- SPTLC1: ExTRI2; PMID 33612070
- SREBF1: ExTRI2 (1 up, 1 down); PMID 20156456, 28123944
- SREBF2: ExTRI2 (1 up, 1 down); PMID 24360166, 35959888
- SRI: ExTRI2; PMID 33930463
- SRXN1 (sulfiredoxin 1): ExTRI2 (1 up, 1 down); PMID 19747488, 20826812, 26026609
- ST6GAL2: ExTRI2; PMID 19768537
- STEAP2: ExTRI2; PMID 25371717
- STK40: ExTRI2; PMID 23233723
- SYNPO: ExTRI2; PMID 31811410
- SYVN1 (synoviolin 1): ExTRI2; PMID 26536657
- TAC1: ExTRI2 (4 up, 7 down); PMID 17709376, 18316470, 17409218, 29694505, 18505813, 22906243, 20007404, 17308106
- TAS2R14: ExTRI2; PMID 17641275
- TAX1BP1: ExTRI2; PMID 37393841
- TBX21: ExTRI2 (3 up, 1 down); PMID 17407192, 27324129
- TCF7L2: ExTRI2; PMID 30245464
- TET1: ExTRI2 (1 up, 1 down); PMID 29938218, 37016382
- TFAP2A (transcription factor AP-2 alpha): ExTRI2 (0 up, 2 down); PMID 24569592, 23686584
- TFF1: ExTRI2 (1 up, 1 down); PMID 17565651, 34058470
- TFF3: ExTRI2 (1 up, 3 down); PMID 34279728, 12912861, 12297725, 26782605, 15177881
- TFPI (tissue factor pathway inhibitor): ExTRI2 (0 up, 3 down); PMID 19169266, 25303460, 19631649
- TGFBI: ExTRI2 (1 up, 1 down); PMID 20863486, 35267594
- TGFBR1: ExTRI2; PMID 29669252
- TGFBR2: ExTRI2 (2 up, 6 down); PMID 28275800, 28922909, 18053089, 17763417, 34889901
- TGFBR3: ExTRI2; PMID 23322721
- THBD: ExTRI2 (2 up, 12 down); PMID 19333555, 28538400, 24886404, 17211835, 25039491, 27082844, 19609862, 36090889 and 2 more
- TICAM1: ExTRI2 (0 up, 2 down); PMID 29375693, 14960149, 19723087
- TIMP3: ExTRI2 (0 up, 2 down); PMID 29467412
- TIMP4: ExTRI2; PMID 33995548
- TJP2: ExTRI2; PMID 37761113
- TMBIM6: ExTRI2; PMID 36250966
- TNFRSF10D (TNF receptor superfamily member 10d): ExTRI2; PMID 17257681
- TNFRSF25: ExTRI2 (1 up, 3 down); PMID 25417048, 35063404, 25730901, 26474284
- TNIP2: ExTRI2 (0 up, 4 down); PMID 15297189, 26928365, 35433535
- TOLLIP: ExTRI2 (1 up, 1 down); PMID 35164650, 25620076
- TOP2A: ExTRI2 (0 up, 2 down); PMID 31186688, 36799490
- TP63: ExTRI2 (0 up, 3 down); PMID 24127607, 22020940
- TP73: ExTRI2 (3 up, 3 down); PMID 12648451, 19763917, 18556456, 16953234, 20195489
- TRAF3: ExTRI2 (0 up, 2 down); PMID 18947405, 30226589, 28418082, 33194960, 31923566, 17692804
- TREM2: ExTRI2 (0 up, 2 down); PMID 32626964, 28303091, 28680398
- TRIB1: ExTRI2 (1 up, 3 down); PMID 20018842, 16614379, 35792272
- TRIB3: ExTRI2 (1 up, 2 down); PMID 12736262, 23637839, 36078052
- TRIM29: ExTRI2; PMID 27535224
- TRIM44: ExTRI2; PMID 34411455
- TSC22D3: ExTRI2 (0 up, 2 down); PMID 33045197, 20106524
- TUG1: ExTRI2 (1 up, 1 down); PMID 31912578, 31930775
- TXNIP: ExTRI2 (1 up, 1 down); PMID 33612104, 30336978
- TYRO3: ExTRI2; PMID 30429374
- UBE2C: ExTRI2 (1 up, 1 down); PMID 29268240
- VDAC3 (voltage dependent anion channel 3): ExTRI2; PMID 29378599
- VDR: ExTRI2 (1 up, 1 down); PMID 26322890, 20206692
- VHL: ExTRI2; PMID 21168458
- VPREB1: ExTRI2; PMID 11279141
- VPS26A: ExTRI2; PMID 35297035
- WFDC2: ExTRI2; PMID 34054511
- WNT4: ExTRI2; PMID 19732466, 37980502
- WT1 (WT1 transcription factor): ExTRI2 (5 up, 3 down); PMID 9572484, 35306537, 11243407, 23142971, 23437124
- WTAP: ExTRI2; PMID 34329695
- WWOX: ExTRI2 (0 up, 2 down); PMID 25488911, 21115974
- YAP1: ExTRI2 (3 up, 2 down); PMID 33058278, 35210364, 28903400, 28923839
- ZBTB16 (zinc finger and BTB domain containing 16): ExTRI2; PMID 22684508
- ZBTB7A: ExTRI2; PMID 31271899, 29813070

Targets with no sign in the literature, given a positive sign by the database's default rules (371):
- ABCB7: ExTRI2; PMID 7715387
- ACKR1: ExTRI2; PMID 37153544
- ACO2: ExTRI2; PMID 28400269
- ACTR2 (actin related protein 2): ExTRI2; PMID 33385400
- ADAMDEC1: ExTRI2; PMID 30352365
- AEBP1: ExTRI2; PMID 37346046
- AGR2: ExTRI2; PMID 33059262, 17333165
- ALDH1A3: ExTRI2; PMID 36980923
- ALDH3A1: ExTRI2; PMID 10591537
- AMOTL1: ExTRI2; PMID 23793505
- ANO1: ExTRI2; PMID 25770012
- APOL1: ExTRI2; PMID 25100047
- ARID2: ExTRI2; PMID 33090288
- ARL6IP5 (ARF like GTPase 6 interacting protein 5): ExTRI2; PMID 24628733
- ASIC1: ExTRI2; PMID 32783140
- ATF1: ExTRI2; PMID 24763556
- ATRAID: ExTRI2; PMID 17387583
- ATXN7: ExTRI2; PMID 38216551
- AUH: ExTRI2; PMID 25280001
- AURKA: ExTRI2; PMID 23764397
- BAD: NTNU Curated; PMID 20596645
- BAG1: ExTRI2; PMID 11861406
- BBC3: ExTRI2; PMID 16990795
- BCAT1: ExTRI2; PMID 23764397
- BCR: ExTRI2; PMID 10811867
- BLCAP: ExTRI2; PMID 29655784
- BMAL2: ExTRI2; PMID 30210560
- BSND: ExTRI2; PMID 29659505
- BST1: ExTRI2; PMID 9030974
- BTF3P11: ExTRI2; PMID 19728335
- BUB1B: ExTRI2; PMID 23764397
- BUB3: ExTRI2; PMID 12242018
- C1QTNF3: ExTRI2; PMID 35196182
- C5 (complement C5): ExTRI2; PMID 20502630
- CA2: ExTRI2; PMID 26506913
- CAB39: ExTRI2; PMID 28208713
- CALM1: ExTRI2; PMID 32114412
- CALM2: ExTRI2; PMID 24042015
- CAMK2D: ExTRI2; PMID 23616565
- CAMK2G: ExTRI2; PMID 33369192
- CBS: ExTRI2; PMID 36711154
- CCL26 (C-C motif chemokine ligand 26): ExTRI2; PMID 35537355
- CCNG2: ExTRI2; PMID 25359525, 16497877
- CCS: ExTRI2; PMID 32114412
- CD19: ExTRI2; PMID 23499737
- CD2: ExTRI2; PMID 11046028
- CD24: ExTRI2; PMID 23300877, 30726934, 36138855
- CD28: ExTRI2; PMID 35625673, 20520640, 12896977
- CD3G: ExTRI2; PMID 15879122
- CD58: ExTRI2; PMID 35625673
- CD79B: ExTRI2; PMID 29891112
- CDCA7: ExTRI2; PMID 34339079
- CDK8 (cyclin dependent kinase 8): ExTRI2; PMID 31945608
- CDKN3: ExTRI2; PMID 19728335
- CEACAM3: ExTRI2; PMID 17687334, 26566868
- CFI: ExTRI2; PMID 10630630
- CHAT (choline O-acetyltransferase): TFactS
- CHD1L: ExTRI2; PMID 34588420
- CHEK1: ExTRI2; PMID 16990795
- CHIAP1: ExTRI2; PMID 12414938
- CISD2: ExTRI2; PMID 33062068
- CLDN18: ExTRI2; PMID 20554518
- CNKSR1: ExTRI2; PMID 20383191
- COL6A1: ExTRI2; PMID 33609307
- COL6A4P2: ExTRI2; PMID 35725478
- CREM: ExTRI2; PMID 12706857
- CRIM1: ExTRI2; PMID 32697067
- CRTAC1 (cartilage acidic protein 1): ExTRI2; PMID 31999475
- CRTC2 (CREB regulated transcription coactivator 2): ExTRI2; PMID 36445360
- CS: ExTRI2; PMID 21984552
- CSNK2A1: ExTRI2; PMID 29085386
- CTDSP1: ExTRI2; PMID 10967134
- CTSG: ExTRI2; PMID 32813288
- CUL4B: ExTRI2; PMID 29377600
- CYP17A1: ExTRI2; PMID 15024051
- CYP27B1: ExTRI2; PMID 19275551
- CYP4F2: ExTRI2; PMID 18235092
- DACH1 (dachshund family transcription factor 1): ExTRI2; PMID 27110300
- DAD1: ExTRI2; PMID 15342391, 10962577
- DBI: ExTRI2; PMID 20345851
- DCK: ExTRI2; PMID 30158986
- DCLK1: NTNU Curated; PMID 18230685
- DGKK: ExTRI2; PMID 36959535
- DIABLO: ExTRI2; PMID 30016782
- DLK1: ExTRI2; PMID 25893293
- DNAJC3: ExTRI2; PMID 12269832
- DNM1L: ExTRI2; PMID 24610934
- DPYSL3: ExTRI2; PMID 29601651
- DROSHA: ExTRI2; PMID 20433755
- DSC3: ExTRI2; PMID 23652796
- DVL1: ExTRI2; PMID 30041403
- E2F6: ExTRI2; PMID 31508283
- E2F7: ExTRI2; PMID 20003503
- EFNA5: ExTRI2; PMID 26777211
- EIF5A: NTNU Curated; PMID 24491565
- ENPP2: ExTRI2, NTNU Curated; PMID 22880094
- EP300: ExTRI2; PMID 19502793
- EPHA8: ExTRI2; PMID 19843184
- EPHB4 (EPH receptor B4): ExTRI2; PMID 34539874
- EPHX2: ExTRI2; PMID 29295935, 12466973
- EPS8: ExTRI2; PMID 31497346
- ERAP1: ExTRI2; PMID 20103633
- ERCC1: ExTRI2; PMID 36799490
- ERLIN1: ExTRI2; PMID 33385400
- FABP3: ExTRI2; PMID 36358633
- FADS2: ExTRI2; PMID 36358633
- FAIM: ExTRI2; PMID 22719951
- FAP: ExTRI2; PMID 34035230
- FBN1: ExTRI2; PMID 25844669
- FBXO10: ExTRI2; PMID 21252908
- FDFT1: ExTRI2; PMID 36358633
- FERMT2: ExTRI2; PMID 32194307
- FGF7: ExTRI2; PMID 9869450
- FHL3: ExTRI2; PMID 25659096
- FIRRE: ExTRI2; PMID 28993514
- FN3K: ExTRI2; PMID 16037310
- FN3KRP: ExTRI2; PMID 16037310
- FSTL3: ExTRI2; PMID 17395406
- FZD8: ExTRI2; PMID 28276104
- GADD45A: ExTRI2; PMID 16990795
- GCG: ExTRI2; PMID 32771559
- GJB1: ExTRI2; PMID 1322820
- GJB6: ExTRI2; PMID 19047647
- GKN2: ExTRI2; PMID 17595528
- GNB4: ExTRI2; PMID 37016382
- GNLY (granulysin): ExTRI2; PMID 12460196
- GNRH2: ExTRI2; PMID 17451432
- GOT2: ExTRI2; PMID 29666362
- GPC4: ExTRI2; PMID 37492748
- GPR33: ExTRI2; PMID 20399748
- GPRIN1: ExTRI2; PMID 34805531
- GRIA2: ExTRI2; PMID 32488348
- GRM5: ExTRI2; PMID 12783878
- GSK3A: ExTRI2; PMID 23547054
- GSTM1: ExTRI2; PMID 36303295
- GUCY1A1: ExTRI2; PMID 32374672
- GZMA: ExTRI2; PMID 12700414
- H19: ExTRI2; PMID 33979709, 36463340, 33093650
- HAX1: ExTRI2; PMID 19679660
- HDAC1 (histone deacetylase 1): ExTRI2; PMID 32528830
- HDAC11: ExTRI2; PMID 28584078
- HDAC3: ExTRI2; PMID 27371876
- HDAC4: ExTRI2; PMID 31492495
- HERC5: ExTRI2; PMID 15331633, 20590663
- HES5: ExTRI2; PMID 18354251
- HLA-DQA1: ExTRI2; PMID 8428769
- HMBOX1: ExTRI2; PMID 35222701
- HMGA1: ExTRI2; PMID 25572145
- HMGB2: ExTRI2; PMID 30886640
- HMGCS1: ExTRI2; PMID 34626855
- HNRNPA1: ExTRI2; PMID 26056150
- HPGDS: ExTRI2; PMID 16704919
- HSP90AB1: ExTRI2; PMID 29254296
- HYAL1: ExTRI2; PMID 18718911
- IDH3A: ExTRI2; PMID 28400269
- IFNGR2: ExTRI2; PMID 16888033
- IFNL2: ExTRI2; PMID 36189352
- IFNL4: ExTRI2; PMID 26684959
- IGBP1: ExTRI2; PMID 24357726
- IGF2BP2: ExTRI2; PMID 17426251
- IGFBP1: ExTRI2; PMID 27315566
- IGHD: ExTRI2; PMID 16799696, 22294636, 10931834
- IGKV2D-29: ExTRI2; PMID 17082635
- IL12RB1: ExTRI2; PMID 25919455
- IL13RA2: ExTRI2; PMID 29415988
- IL16: ExTRI2; PMID 16924235
- IL26: ExTRI2; PMID 29780024
- IL4I1: ExTRI2; PMID 30419821
- ING2: ExTRI2; PMID 19437536
- IQGAP2: ExTRI2; PMID 27401546
- ITGAX: NTNU Curated; PMID 7678251
- ITPKC: ExTRI2; PMID 31083674
- JAG2: ExTRI2; PMID 10662552, 23690290
- JAK2 (Janus kinase 2): ExTRI2; PMID 22836752
- JMJD8 (jumonji domain containing 8): ExTRI2; PMID 31152315
- KEAP1: ExTRI2; PMID 32768707
- KIF15: ExTRI2; PMID 33011740
- KIFBP: NTNU Curated; PMID 18727915
- KMT2A: ExTRI2; PMID 28733487
- KPNA3 (karyopherin subunit alpha 3): ExTRI2; PMID 32320654
- KRT35: ExTRI2; PMID 18021261
- LCN1: ExTRI2; PMID 9427546
- LHX2: ExTRI2; PMID 26952977
- LIFR (LIF receptor subunit alpha): ExTRI2; PMID 20511707
- LIMK2: ExTRI2; PMID 31695759
- LINC-PINT: ExTRI2; PMID 34405442
- LINC00092: ExTRI2; PMID 33126385
- LIPC: ExTRI2; PMID 35252551
- LOXL1: ExTRI2; PMID 30461130
- LY75: ExTRI2; PMID 25280001
- MAF: ExTRI2; PMID 32768707
- MAP2K3: ExTRI2; PMID 20223820
- MAP3K3: ExTRI2; PMID 30628663, 22214923, 31182739
- MCM8: ExTRI2; PMID 34131285
- MCU (mitochondrial calcium uniporter): ExTRI2; PMID 37163369
- ME1: ExTRI2; PMID 24659479
- MICB: ExTRI2; PMID 36754452
- MIPEP: ExTRI2; PMID 10783257
- MIR1286: ExTRI2; PMID 24418602
- MIR130B: ExTRI2; PMID 27391066
- MIR136: ExTRI2; PMID 26329426
- MIR146B: ExTRI2; PMID 25598707
- MIR200B: ExTRI2; PMID 26433127, 36499626
- MIR216A: ExTRI2; PMID 33786633
- MIR219A1: ExTRI2; PMID 24418602
- MIR2467: ExTRI2; PMID 24418602
- MIR2909: ExTRI2; PMID 30807577
- MIR3200: ExTRI2; PMID 24418602
- MIR4287: ExTRI2; PMID 29806389
- MIR4454: ExTRI2; PMID 24418602
- MIR449C: ExTRI2; PMID 24418602
- MIR4525 (microRNA 4525): ExTRI2; PMID 37175530
- MIR502: ExTRI2; PMID 24418602
- MIR518D: ExTRI2; PMID 33123597
- MIR526B: ExTRI2; PMID 25733698
- MIR574 (microRNA 574): ExTRI2; PMID 32217689
- MIR744: ExTRI2; PMID 25692136
- MIR95: ExTRI2; PMID 29584810
- MKI67: ExTRI2; PMID 36219746, 37044030
- MR1: NTNU Curated; PMID 15494508
- MS4A2: ExTRI2; PMID 17210719
- MSH6: ExTRI2; PMID 11746986
- MTA2: ExTRI2; PMID 32816854
- MZB1: ExTRI2; PMID 35653494
- NCAPG: ExTRI2; PMID 32892947
- NF2: ExTRI2; PMID 26840621
- NFE2L3: ExTRI2; PMID 31693889
- NFIL3: ExTRI2; PMID 25280001
- NID1: ExTRI2; PMID 25844669
- NOXO1: ExTRI2; PMID 30700829
- NPAS2: ExTRI2; PMID 30210560
- NR1H2: ExTRI2; PMID 10675617
- NR4A3: ExTRI2; PMID 16339277
- OAS3 (2'-5'-oligoadenylate synthetase 3): ExTRI2; PMID 32892947
- ONECUT1: ExTRI2; PMID 37941991
- OPRL1: ExTRI2; PMID 30665329
- P2RY2: ExTRI2; PMID 19734210, 22742194
- PABPC1: ExTRI2; PMID 29254296
- PADI1: ExTRI2; PMID 20596086
- PAX5: ExTRI2; PMID 22544702
- PC: ExTRI2; PMID 11425285
- PCDHAC2: ExTRI2; PMID 31083674
- PCGF2: ExTRI2; PMID 15470680
- PDAP1: ExTRI2; PMID 12003967
- PDCD11: ExTRI2; PMID 31056253
- PDIK1L: ExTRI2; PMID 29085386
- PDYN: ExTRI2; PMID 7968369
- PELP1: ExTRI2; PMID 34774800
- PGLYRP3: ExTRI2; PMID 21176858
- PHOX2B: ExTRI2; PMID 25882494
- PIEZO1 (piezo type mechanosensitive ion channel component 1 (Er blood group)): ExTRI2; PMID 37891953, 37983931
- PIK3R2: ExTRI2; PMID 27182285
- PLK2: ExTRI2; PMID 36646704, 31902745
- PLK4: ExTRI2; PMID 23974100
- PMVK: ExTRI2; PMID 28208713
- PNOC: ExTRI2; PMID 30665329
- POLK: ExTRI2; PMID 16218959
- PPP1R15A: ExTRI2; PMID 16497877
- PPP2R1A: ExTRI2; PMID 21889517, 23555712
- PRDM9: ExTRI2; PMID 36005299
- PRKCB: ExTRI2; PMID 28115366
- PSG6: NTNU Curated; PMID 11673260
- PSMB10: ExTRI2; PMID 18694960
- PSMB4: ExTRI2; PMID 26439929
- PSMD10: ExTRI2; PMID 32960116
- PSME2: ExTRI2; PMID 15944286
- PTP4A3: ExTRI2; PMID 36336860
- PTPN13: ExTRI2; PMID 21176871, 16306044, 11696979, 20590663
- PWAR1: ExTRI2; PMID 21169414
- PZP2P: ExTRI2; PMID 35725478
- RAB23: ExTRI2; PMID 32096149
- RAB27A: ExTRI2; PMID 27556511
- RAC3: ExTRI2; PMID 24918060
- RALA (RAS like proto-oncogene A): ExTRI2; PMID 19726185
- RAN: ExTRI2; PMID 37392675
- RAP2B: ExTRI2; PMID 20719111
- RAPSN (receptor associated protein of the synapse): ExTRI2; PMID 20720118
- RARB: ExTRI2; PMID 25628919
- RENBP (renin binding protein): ExTRI2; PMID 32413483
- RGN: ExTRI2; PMID 25394676
- RGS12: ExTRI2; PMID 32512384
- RHBDF2: ExTRI2; PMID 33335915
- RHOH: ExTRI2; PMID 11861406
- RIPK4: ExTRI2; PMID 19818768
- RMDN3: ExTRI2; PMID 32518680
- ROBO1: ExTRI2; PMID 22772332, 26019213, 25947198
- RPS6KB1: ExTRI2; PMID 21799944
- RRAD: ExTRI2; PMID 30391675, 30419821
- RRM2: NTNU Curated; PMID 11978967
- RUNX1: ExTRI2; PMID 32664684, 19686049
- S100G: NTNU Curated; PMID 17825480
- S1PR3: ExTRI2; PMID 34661148
- S1PR5 (sphingosine-1-phosphate receptor 5): ExTRI2; PMID 32606966
- SATB1: ExTRI2; PMID 31001272
- SECTM1: ExTRI2; PMID 21749909
- SELL: ExTRI2; PMID 35625673, 16792588
- SEMA6A: ExTRI2; PMID 36358633
- SERPINB4: ExTRI2; PMID 36791109
- SETD1A: ExTRI2; PMID 37821650
- SETD4: ExTRI2; PMID 31376731
- SETD6: ExTRI2; PMID 32228251
- SIRT2: ExTRI2; PMID 16211212
- SKA2: ExTRI2; PMID 30906829
- SKP1 (S-phase kinase associated protein 1): ExTRI2; PMID 36592647
- SLC11A2: ExTRI2; PMID 22666436, 17262811
- SLC15A4: ExTRI2; PMID 24091983
- SLC1A5 (solute carrier family 1 member 5): ExTRI2; PMID 36176909
- SLC24A1: ExTRI2; PMID 28813704
- SLC25A37: ExTRI2; PMID 29658079
- SLC2A5: ExTRI2; PMID 18466468
- SLC40A1: ExTRI2; PMID 37520713
- SLC41A2: ExTRI2; PMID 29658079
- SLC6A4: ExTRI2; PMID 10673778, 9326263
- SLC9B2: ExTRI2; PMID 29658079
- SPARC: ExTRI2; PMID 27216153
- SPECC1: ExTRI2; PMID 34858407
- STARD10 (StAR related lipid transfer domain containing 10): ExTRI2; PMID 35959888
- STOM: ExTRI2; PMID 8825639
- SUCLA2 (succinate-CoA ligase ADP-forming subunit beta): ExTRI2; PMID 28400269
- SVEP1: ExTRI2; PMID 22265959
- TAPBP: ExTRI2; PMID 18694960
- TBL1XR1: ExTRI2; PMID 29891112, 31876003
- TCF7: ExTRI2; PMID 35792753
- TCL1A (TCL1 family AKT coactivator A): ExTRI2; PMID 16835233, 20590663
- TEK: ExTRI2; PMID 17053836, 22302838
- TES: ExTRI2; PMID 31853279
- TET2: ExTRI2; PMID 35256775
- TFDP1: ExTRI2; PMID 34658787, 37278925, 33093650
- TGFB3: ExTRI2; PMID 34117361
- THBS2: ExTRI2; PMID 9249061
- THRIL: ExTRI2; PMID 33979709
- TIPARP: ExTRI2; PMID 25828101
- TK1: ExTRI2; PMID 35578597
- TLR6: ExTRI2; PMID 22207688, 20520640
- TLX2: ExTRI2; PMID 28813704
- TMED7: ExTRI2; PMID 24357726
- TMEM14A: ExTRI2; PMID 37839105
- TNFRSF10B: ExTRI2; PMID 16990795
- TP53BP2: ExTRI2; PMID 22719951
- TP53INP1: ExTRI2; PMID 17039268
- TRAPPC9: ExTRI2; PMID 15951441
- TRIM59: ExTRI2; PMID 30932261
- TRMT112: ExTRI2; PMID 33385400
- TRPV6: ExTRI2; PMID 34778726
- TSG101 (tumor susceptibility 101): ExTRI2; PMID 36124865
- TSR2: ExTRI2; PMID 21790011
- TSSK4: ExTRI2; PMID 34645797
- TUSC3 (tumor suppressor candidate 3): ExTRI2; PMID 26871953
- TXNDC12: ExTRI2; PMID 17333165
- TXNDC5: ExTRI2; PMID 28603283
- TXNRD1: ExTRI2; PMID 17514770
- UBC: ExTRI2; PMID 8917096
- UBE2L3: ExTRI2; PMID 24091983
- UBE2N: ExTRI2; PMID 25503582
- UBE2V1 (ubiquitin conjugating enzyme E2 V1): ExTRI2; PMID 26887372
- UCP3: ExTRI2; PMID 28214558
- USF1: ExTRI2; PMID 19686049
- USP10: ExTRI2; PMID 37436447
- USP13 (ubiquitin specific peptidase 13): ExTRI2; PMID 32228251
- USP50: ExTRI2; PMID 34976224
- VAV1 (vav guanine nucleotide exchange factor 1): ExTRI2; PMID 27926862
- VAV2: ExTRI2; PMID 27926862
- VAV3: ExTRI2; PMID 27926862
- VMP1: ExTRI2; PMID 35903524
- VOPP1: ExTRI2; PMID 19890957, 23243056
- WNT16: ExTRI2; PMID 32034308
- XCL1: ExTRI2; PMID 35792753
- XIST: ExTRI2; PMID 32947021
- ZFAND2A: ExTRI2; PMID 19747488
- ZNF382 (zinc finger protein 382): ExTRI2; PMID 27110300
- ZNF687 (zinc finger protein 687): ExTRI2; PMID 36372390

Regulator: NFKB2 (nuclear factor kappa B subunit 2)
